beta-D-Gal-(1->4)-alpha-D-GlcNAc-(1->2)-[alpha-D,D-Hep-(1->3)]3-alpha-D-Glu-(1->3)-[alpha-D-Glu-(1->6)]3-alpha-D,D-Hep-(1->3)-beta-L-Fuc-(1->3)-alpha-D-GlcNAc-diphospho-ditrans,octacis-undecaprenol (cpd47275) in ModelSEED biochemistry

formula C135H224N2O70P2, charge -2, mass 3057.174; SMILES CC(=O)N[C@H]1[C@@H](O[C@@H]2[C@@H](O[C@@H]3[C@H](O)[C@@H](O[C@@H]4[C@H](O)[C@@H](O[C@@H]5[C@@H](O)[C@@H](O[C@@H]6[C@@H](O)[C@@H](OC[C@H]7O[C@H](OC[C@H]8O[C@H](O[C@H](CO)[C@H]9O[C@H](O[C@H]%10[C@H](O)[C@@H](O[C@H]%11[C@H](O)[C@@H](CO)O[C@H](OP(=O)([O-])OP(=O)([O-])OC/C=C(/C)CC/C=C(/C)CC/C=C(/C)CC/C=C(/C)CC/C=C(/C)CC/C=C(/C)CC/C=C(/C)CC/C=C(/C)CC/C=C(\C)CC/C=C(\C)CCC=C(C)C)[C@@H]%11NC(C)=O)O[C@@H](C)[C@H]%10O)[C@@H](O)[C@@H](O)[C@@H]9O)[C@H](O)[C@@H](O)[C@@H]8O)[C@H](O)[C@@H](O)[C@@H]7O)O[C@H](CO)[C@H]6O)O[C@H](CO)[C@H]5O)O[C@H]([C@H](O)CO)[C@H]4O)O[C@H]([C@H](O)CO)[C@H]3O)O[C@H]([C@H](O)CO)[C@@H](O)[C@@H]2O)O[C@H](CO)[C@@H](O[C@@H]2O[C@H](CO)[C@H](O)[C@H](O)[C@H]2O)[C@@H]1O; InChIKey GIPMAXPOCQBMFU-STBRGSKGSA-L

MetaCyc CPD2DNV-33

Formed in:
- UDP-D-galactopyranose + alpha-D-GlcNAc-(1->2)-[alpha-D,D-Hep-(1->3)]3-alpha-D-Glu-(1->3)-[alpha-D-Glu-(1->6)]3-alpha-D,D-Hep-(1->3)-beta-L-Fuc-(1->3)-alpha-D-GlcNAc-diphospho-ditrans,octacis-undecaprenol <=> UDP + H+ + beta-D-Gal-(1->4)-alpha-D-GlcNAc-(1->2)-[alpha-D,D-Hep-(1->3)]3-alpha-D-Glu-(1->3)-[alpha-D-Glu-(1->6)]3-alpha-D,D-Hep-(1->3)-beta-L-Fuc-(1->3)-alpha-D-GlcNAc-diphospho-ditrans,octacis-undecaprenol (rxn59138)
Consumed in:
- GDP-beta-L-fucose + beta-D-Gal-(1->4)-alpha-D-GlcNAc-(1->2)-[alpha-D,D-Hep-(1->3)]3-alpha-D-Glu-(1->3)-[alpha-D-Glu-(1->6)]3-alpha-D,D-Hep-(1->3)-beta-L-Fuc-(1->3)-alpha-D-GlcNAc-diphospho-ditrans,octacis-undecaprenol <=> GDP + H+ + beta-D-Gal-(1->4)-[alpha-L-Fuc-(1->3)]-alpha-D-GlcNAc-(1->2)-[alpha-D,D-Hep-(1->3)]3-alpha-D-Glu-(1->3)-[alpha-D-Glu-(1->6)]3-alpha-D,D-Hep-(1->3)-beta-L-Fuc-(1->3)-alpha-D-GlcNAc-diphospho-ditrans,octacis-undecaprenol (rxn60136)